Proposed model illustrating the antiviral mechanism of duTRIM14
TRIM14 restricts tembusu virus infection through degrading viral NS1 protein and activating type I interferon signaling. Peng Zhou, et al. PLoS Pathog. 2025 May;21(5). PMC12118852, F8

During TMUV infection, duTRIM14 specifically targets the TMUV NS1 protein, promoting its K27/29-linked ubiquitination at Lys141, leading to proteasomal degradation of NS1 and inhibition of TMUV replication. Additionally, duTRIM14 catalyzes K63-linked polyubiquitination of duTBK1, which activates the phosphorylation and nuclear translocation of IRF7. This process triggers the IFN-β signaling pathway, further suppressing viral replication. Created in BioRender
